CCCP (cpd08041) in ModelSEED biochemistry

formula C9H4ClN4, charge -1, mass 204.0; SMILES N#CC(C#N)=N[N-]c1cccc(Cl)c1; InChIKey ZQESNIMXKSFCPX-UHFFFAOYSA-N

Synonyms: (3-chlorophenyl)hydrazonomalononitrile; Carbonyl cyanide m-chlorophenyl hydrazone; Carbonylcyanide-3-chlorophenylhydrazone; carbonylcyanide m-chlorophenylhydrazone

KEGG C11164; MetaCyc CPD-7970

Formed in:
- CCCP [inside] <=> CCCP [outside] (rxn41494)
- H+ [outside] + CCCP [inside] <=> H+ [inside] + CCCP [outside] (rxn44538)
Consumed in:
- CCCP + EG10603-MONOMER <=> CPLX0-7743 (rxn28725)